Targeting of PI3K/mTORC1 signaling in hamartoma syndromes
PI3K/mTORC1 activation in hamartoma syndromes. Vera P. Krymskaya, et al. Cell Cycle. ;8(3):403-413. PMC3718392, Figure 2

Potential targeting of PI3K/mTORC1 signaling in hamartoma syndromes. Germline mutations of PTEN, LKB1, TSC1 and TSC2 genes lead to upregulation of PI3K/mTORC1 signaling and are associated with spectrum of hamartoma syndromes (Light blue boxes). Blue coloring indicate tumor suppressor proteins, negatively regulating mTORC1 signaling. Germline mutations of PTEN is associated with Cowden syndrome (CS), Lhermitte-Duclos disease (LDD), Bannayan-Riley-Ruvalcaba syndrome (BRRS), Proteus syndrome (PS), and Proteus-Like syndrome; germline mutations of LKB1 is associated with Peutz-Jeghers syndrome (PJS), TSC1 or TSC2 mutations is associated with Tuberous Sclerosis Complex (TSC) and Lymphangioleiomyomatosis (LAM). Pink coloring indicate inhibitors of PI3K/ mTORC1 signaling pathway, which may have promising therapeutic effects for treatment of hamartoma syndromes. Rapamycin and it analogs CCI-779, RAD001 and AP23573 are to inhibit mTORC1; PI-103, SF11206 and ZSTK474 are pan-PI3K inhibitors; NVP-BEZ235 and XL765 simultaniously target mTORC1 and PI3K.

Candidate Homo sapiens genes, from OCR of the figure and alias matching: PTEN, CS, TSC1, RHEB, TSC2
